Organism: Homo sapiens
Source: UniProt keyword, keyword

Members (60):
1. AADAT, ABAT, ACCS, ACCSL, AGXT, AGXT2, ALAS1, ALAS2, AZIN2, BCAT1, BCAT2, CBS, CSAD, CTH, DDC, ETNPPL, FASN, GAD1, GAD2, GADL1, GCAT, GLDC, GOT1, GOT1L1, GOT2, GPT, GPT2, HDC, KYAT1, KYAT3, KYNU, MOCOS, NFS1, OAT, ODC1, PDXDC1, PDXDC2P, PDXP, PHOSPHO2, PHYKPL, PLPBP, PNPO, PSAT1, PYGB, PYGL, PYGM, SCLY, SDS, SDSL, SEPSECS
2. SGPL1, SHMT1, SHMT2, SPTLC1, SPTLC2, SPTLC3, SRR, TAT, THNSL1, THNSL2

Category: Pyridoxal phosphate